Organism: Homo sapiens
Source: CORUM
Cell line: HEK293 cells
Purification: coimmunoprecipitation
Reference: PMID 14647465

Subunits (3):
- FYN (FYN proto-oncogene, Src family tyrosine kinase): Tyrosine-protein kinase Fyn
- PLCG1 (phospholipase C gamma 1): 1-phosphatidylinositol 4,5-bisphosphate phosphodiesterase gamma-1
- KHDRBS1 (KH RNA binding domain containing, signal transduction associated 1): KH domain-containing, RNA-binding, signal transduction-associated protein 1

Complex: FYN-KHDRBS1-PLCG1 complex
tr-kit (truncated form of the tyrosine kinase receptorc-kit) promotes the formation of a multimolecular complex composed of Fyn, PLCgamma1 and Sam68, which allows phosphorylation of PLCgamma1 by Fyn, and may modulate RNA metabolism (PMID:14647465)
Synonyms: Fyn-PLCgamma1-Sam68 complex
Functions: regulation of RNA metabolic process
